Serine/threonine-protein kinase PAK 7 (gene PAK7, UniProt Q9P286, HMDBP01170, locus 20p12); also called PAK-5, PAK-7, p21-activated kinase 5, p21-activated kinase 7

Organism: Homo sapiens
EC: 2.7.11.1
General function: Involved in protein kinase activity
Specific function: The activated kinase acts on a variety of targets
Domains: Pkinase (PF00069), PBD (PF00786)

Associated metabolites
Guanosine triphosphate

Gene Ontology
Function: protein serine/threonine kinase activity; protein kinase activity; transferase activity, transferring phosphorus-containing groups; binding; catalytic activity; transferase activity; kinase activity; nucleoside binding; purine nucleoside binding; adenyl nucleotide binding; adenyl ribonucleotide binding; atp binding
Process: metabolic process; phosphate metabolic process; phosphorus metabolic process; protein amino acid phosphorylation; cellular metabolic process; phosphorylation

References
PMID 14702039, PMID 11780052, PMID 17344846, PMID 10574462, PMID 12032833